Carbamoyl-phosphate synthase [ammonia], mitochondrial (gene CPS1, UniProt P07756, HMDBP12557); also called Carbamoyl-phosphate synthetase I, CPSase I

Organism: Rattus norvegicus
EC: 6.3.4.16
Specific function: Involved in the urea cycle of ureotelic animals where the enzyme plays an important role in removing excess ammonia from the cell.
Domains: CPSase_L_D2 (PF02786), CPSase_L_D3 (PF02787), CPSase_sm_chain (PF00988), GATase (PF00117), MGS (PF02142)

Reactions:
reaction R00149 (experimental data)

Pathways:
Alanine, aspartate and glutamate metabolism (map00250); Arginine biosynthesis (map00220); Biosynthesis of amino acids (map01230); Carbon metabolism (map01200); Nitrogen metabolism (map00910)

Associated metabolites:
Carbamoyl

Gene Ontology:
Biological process: cellular response to fibroblast growth factor stimulus; glutamine metabolic process; cellular response to ammonium ion; cellular response to cAMP; cellular response to oleic acid; response to growth hormone stimulus; nitrogen compound metabolic process; response to steroid hormone stimulus; response to glucagon stimulus; vasodilation; response to zinc ion; hepatocyte differentiation; response to food; anion homeostasis; carbamoyl phosphate biosynthetic process; homocysteine metabolic process; nitric oxide metabolic process; response to dexamethasone stimulus; 'de novo' pyrimidine nucleobase biosynthetic process; urea cycle; response to amine stimulus; response to toxin; response to amino acid stimulus; response to cAMP; midgut development; response to lipopolysaccharide; liver development; response to drug; cellular response to glucagon stimulus; response to oleic acid; response to starvation; response to glucocorticoid stimulus; triglyceride catabolic process
Cellular component: protein-containing complex; mitochondrion; cytoplasm; mitochondrial nucleoid; mitochondrial inner membrane; nucleolus
Molecular function: carbamoyl-phosphate synthase (glutamine-hydrolyzing) activity; protein-containing complex binding; ATP binding; glutamate binding; carbamoyl-phosphate synthase (ammonia) activity; calcium ion binding; modified amino acid binding; endopeptidase activity; phospholipid binding

References:
PMID 22673903, PMID 2991241, PMID 3038878, PMID 19754428, PMID 23649895, PMID 24098488